Equation: N-terminal L-methionyl-[transmembrane protein] + acetyl-CoA = N-terminal N(alpha)-acetyl-L-methionyl-[transmembrane protein] + CoA + H(+)
Left side:
- N-terminal L-methionyl-[transmembrane protein]: GENERIC:12745; reactive part N-terminal L-methionine residue (CHEBI:64731)
- acetyl-CoA [acetyl-CoA(4−)]: CHEBI:57288; formula C23H34N7O17P3S, charge -4; SMILES CC(=O)SCCNC(=O)CCNC(=O)[C@H](O)C(C)(C)COP(=O)([O-])OP(=O)([O-])OC[C@H]1O[C@@H](n2cnc3c(N)ncnc32)[C@H](O)[C@@H]1OP(=O)([O-])[O-]
Right side:
- N-terminal N(alpha)-acetyl-L-methionyl-[transmembrane protein]: GENERIC:12746; reactive part N-terminal N(alpha)-acetyl-L-methionine residue (CHEBI:133414)
- CoA [coenzyme A(4−)]: CHEBI:57287; formula C21H32N7O16P3S, charge -4; SMILES CC(C)(COP(=O)([O-])OP(=O)([O-])OC[C@H]1O[C@@H](n2cnc3c(N)ncnc32)[C@H](O)[C@@H]1OP(=O)([O-])[O-])[C@@H](O)C(=O)NCCC(=O)NCCS
- H(+) [hydron]: CHEBI:15378; formula H, charge 1; SMILES [H+]
Reaction SMILES (left to right): *C(=O)[C@@H]([NH3+])CCSC.CC(=O)SCCNC(=O)CCNC(=O)[C@H](O)C(C)(C)COP(=O)([O-])OP(=O)([O-])OC[C@H]1O[C@@H](N2C=NC3=C2N=CN=C3N)[C@H](O)[C@@H]1OP(=O)([O-])[O-]>>*C(=O)[C@H](CCSC)NC(C)=O.CC(C)(COP(=O)([O-])OP(=O)([O-])OC[C@H]1O[C@@H](N2C=NC3=C2N=CN=C3N)[C@H](O)[C@@H]1OP(=O)([O-])[O-])[C@@H](O)C(=O)NCCC(=O)NCCS.[H+]
Status: approved, chemically balanced.
Specific form of: N-terminal L-methionyl-[protein] + acetyl-CoA = N-terminal N(alpha)-acetyl-L-methionyl-[protein] + CoA + H(+) (RHEA:75239)

Enzymes curated in Swiss-Prot (7 proteins, 7 organisms):
- Homo sapiens (Human): NAA60 (Q9H7X0; experimental; PMID:25732826)
- Bos taurus (Bovine): NAA60 (Q17QK9; by similarity)
- Danio rerio (Zebrafish) (Brachydanio rerio): naa60 (A3KPA3; by similarity)
- Drosophila melanogaster (Fruit fly): Naa60 (Q95SX8; by similarity)
- Mus musculus (Mouse): Naa60 (Q9DBU2; by similarity)
- Rattus norvegicus (Rat): Naa60 (Q3MHC1; by similarity)
- Xenopus tropicalis (Western clawed frog) (Silurana tropicalis): naa60 (A8E5V7; by similarity)

Literature: PMID:21750686, PMID:25732826

Enzyme classification: EC 2.3.1.259, N-terminal methionine N(alpha)-acetyltransferase NatF
Gene Ontology function: GO:0120518 protein N-terminal-methionine acetyltransferase activity
Cross-references: MetaCyc RXN-17872
Rhea entry RHEA:50604.
